RHEA:11900: isocitrate--homoisocitrate dehydrogenase

Enzyme classification: EC 1.1.1.286, isocitrate--homoisocitrate dehydrogenase; EC 1.1.1.87, homoisocitrate dehydrogenase
Equation: (2R,3S)-homoisocitrate + NAD(+) = 2-oxoadipate + CO2 + NADH
Left side:
- (2R,3S)-homoisocitrate [(−)-homoisocitrate(3−)]: CHEBI:15404; formula C7H7O7, charge -3; SMILES O=C([O-])CC[C@H](C(=O)[O-])[C@@H](O)C(=O)[O-]
- NAD(+) [NAD(1−)]: CHEBI:57540; formula C21H26N7O14P2, charge -1; SMILES NC(=O)c1ccc[n+]([C@@H]2O[C@H](COP(=O)([O-])OP(=O)([O-])OC[C@H]3O[C@@H](n4cnc5c(N)ncnc54)[C@H](O)[C@@H]3O)[C@@H](O)[C@H]2O)c1
Right side:
- 2-oxoadipate [2-oxoadipate(2−)]: CHEBI:57499; formula C6H6O5, charge -2; SMILES O=C([O-])CCCC(=O)C(=O)[O-]
- CO2 [carbon dioxide]: CHEBI:16526; formula CO2, charge 0; SMILES O=C=O
- NADH [NADH(2−)]: CHEBI:57945; formula C21H27N7O14P2, charge -2; SMILES NC(=O)C1=CN([C@@H]2O[C@H](COP(=O)([O-])OP(=O)([O-])OC[C@H]3O[C@@H](n4cnc5c(N)ncnc54)[C@H](O)[C@@H]3O)[C@@H](O)[C@H]2O)C=CC1
Reaction SMILES (left to right): O=C([O-])CC[C@H](C(=O)[O-])[C@@H](O)C(=O)[O-].NC(=O)C1=CC=C[N+]([C@@H]2O[C@H](COP(=O)([O-])OP(=O)([O-])OC[C@H]3O[C@@H](N4C=NC5=C4N=CN=C5N)[C@H](O)[C@@H]3O)[C@@H](O)[C@H]2O)=C1>>O=C([O-])CCCC(=O)C(=O)[O-].O=C=O.NC(=O)C1=CN([C@@H]2O[C@H](COP(=O)([O-])OP(=O)([O-])OC[C@H]3O[C@@H](N4C=NC5=C4N=CN=C5N)[C@H](O)[C@@H]3O)[C@@H](O)[C@H]2O)C=CC1
Status: approved, chemically balanced.
Gene Ontology function: GO:0047046 homoisocitrate dehydrogenase activity
Cross-references: MetaCyc RXN-7970; KEGG R01934

Enzymes curated in Swiss-Prot (6 proteins, 6 organisms):
- Methanocaldococcus jannaschii (strain ATCC 43067 / DSM 2661 / JAL-1 / JCM 10045 / NBRC 100440) (Methanococcus jannaschii): aksF, Homoisocitrate dehydrogenase (Q58991; physiological direction left-to-right; experimental; PMID:10940051, PMID:18765671)
- Pyrococcus horikoshii (strain ATCC 700860 / DSM 12428 / JCM 9974 / NBRC 100139 / OT-3): PH1722, Isocitrate/homoisocitrate dehydrogenase (O59394; physiological direction left-to-right; experimental; PMID:15845397)
- Saccharomyces cerevisiae (strain ATCC 204508 / S288c) (Baker's yeast): LYS12, Homoisocitrate dehydrogenase, mitochondrial (P40495; experimental; PMID:17223711, PMID:19530703, PMID:4284830)
- Thermus thermophilus (strain ATCC 27634 / DSM 579 / HB8): hicd, Isocitrate/homoisocitrate dehydrogenase (Q5SIJ1; physiological direction left-to-right; experimental; PMID:21813504)
- Thermus thermophilus (strain ATCC BAA-163 / DSM 7039 / HB27): hicd, Isocitrate/homoisocitrate dehydrogenase (Q72IW9; physiological direction left-to-right; experimental; PMID:12427751, PMID:16166541, PMID:20735360, PMID:27601325)
- Schizosaccharomyces pombe (strain 972 / ATCC 24843) (Fission yeast): lys12, Homoisocitrate dehydrogenase (O14104)

Literature: PMID:18765671, PMID:10714900, PMID:15845397, PMID:10940051
